Butriptyline hydrochloride (USAN)
KEGG drug D03199

[Properties]
- Formula: C21H27N. HCl
- Exact mass: 329.1910
- Mol weight: 329.90

[Efficacy]
- Antidepressant

[Class]
- Neuropsychiatric agent
- DG01730  Non-selective monoamine reuptake inhibitor
- DG01728  Tricyclic antidepressant

[Classification]
- Anatomical Therapeutic Chemical (ATC) classification > N NERVOUS SYSTEM > N06 PSYCHOANALEPTICS > N06A ANTIDEPRESSANTS > N06AA Non-selective monoamine reuptake inhibitors > N06AA15 Butriptyline
- Drug groups > Neuropsychiatric agent > DG01730  Non-selective monoamine reuptake inhibitor > DG00939  Butriptyline
- Drug groups > Neuropsychiatric agent > DG01728  Tricyclic antidepressant > DG00939  Butriptyline

[Comment]
- ATC code: N06AA15
- Chemical structure group: DG00939

[Cross-references]
- CAS: 5585-73-9
- PubChem: 17397353
- LigandBox: D03199
- NIKKAJI: J364.913J
